MNXR130747: subtilisin

Reaction: NH2-NIDIS-OH (MNXM163522) + Ac-LASAD (MNXM166840) = Ac-LASADNIDIS (MNXM166841) + H2O (WATER)
Not balanced or not checked.
Compounds:
- NH2-NIDIS-OH (MNXM163522; sabiorkM:26902)
- Ac-LASAD (MNXM166840; sabiorkM:26908)
- Ac-LASADNIDIS (MNXM166841; sabiorkM:26909)
- H2O (WATER; mnx:WATER), H2O, charge 0, SMILES [H]O[H]
EC numbers: 3.4.21.62 (subtilisin)

The same reaction in each source database:
- SABIO-RK 11733: H2O + Ac-LASADNIDIS = NH2-NIDIS-OH + Ac-LASAD
